1-alkyl-2-acetyl-sn-glycerol 3-phosphate(2-) (Homo sapiens): relations recorded in Recon X
The pairs below are inferred automatically from reactions and complexes. Any citations are for those, not for the pair itself.

1-alkyl-2-acetyl-sn-glycerol 3-phosphate(2-) is produced from 1-alkyl-2-acetyl-sn-glycerol [PMID 8786821]; 1-alkyl-sn-glycerol 3-phosphate(2-); acetyl-CoA(4-).
1-alkyl-2-acetyl-sn-glycerol 3-phosphate(2-) is used to produce 1-alkyl-2-acetyl-sn-glycerol [PMID 8786821]; 1-alkyl-sn-glycerol 3-phosphate(2-); acetyl-CoA(4-).
1-alkyl-2-acetyl-sn-glycerol 3-phosphate(2-) reacts with coenzyme A(4-).